Air Pollutants
Canis lupus familiaris, Comparative Toxicogenomics Database, MeSH D000393

Effects on cell and tissue processes:
- Air Pollutants results in decreased mitochondrion morphogenesis, in Myocardium, Mitochondria, Heart (PMID 24287918)
- Air Pollutants affects pinocytosis, in Heart, Arterioles, Endothelial Cells (PMID 24287918)
